MNXR106139: Resistance-Nodulation-Cell Division (RND)

Reaction: hydrogencarbonate (MNXM1094693) [side 1] + leukotriene A4 (MNXM1371766) [side 2] + Glutathionyl-leuc4 (MNXM162246) [side 1] = hydrogencarbonate (MNXM1094693) [side 2] + leukotriene A4 (MNXM1371766) [side 1] + Glutathionyl-leuc4 (MNXM162246) [side 2]
Mass and charge balanced. Transport between compartments.
EC numbers: 2.A.60.1.5

The same reaction in each source database:
- BiGG r2242 (Resistance-Nodulation-Cell Division (RND)): Bicarbonate [extracellular] + Leukotriene A4 cytosol [cytosol] + Glutathionyl-leuc4 [extracellular] = Bicarbonate [cytosol] + Leukotriene A4 cytosol [extracellular] + Glutathionyl-leuc4 [cytosol]
